Pathway: 7-cyano-7-deazaguanine biosynthesis
Organism: Paracoccus denitrificans (strain Pd 1222)

Class: Purine metabolism

Member: 7-cyano-7-deazaguanine synthase, gene queC (Pden_4185), UniProt A1B9Q5, EC 6.3.4.20
  7-carboxy-7-carbaguanine + NH4(+) + 2 ATP => 7-cyano-7-carbaguanine + 2 AMP + 2 diphosphate + 2 H(+) [RHEA:27982]
  7-carboxy-7-carbaguanine + ATP + H(+) => 7-carboxyadenylyl-7-carbaguanine + diphosphate [RHEA:85175]
  7-carboxyadenylyl-7-carbaguanine + NH4(+) => 7-amido-7-carbaguanine + AMP + 2 H(+) [RHEA:85179]
  7-amido-7-carbaguanine + ATP => 7-iminomethyladenylyl-7-carbaguanine + diphosphate [RHEA:85183]
  7-iminomethyladenylyl-7-carbaguanine => 7-cyano-7-carbaguanine + AMP + H(+) [RHEA:85187]
  Cofactors: Zn(2+)
  Function: Catalyzes the ATP-dependent conversion of 7-carboxy-7-deazaguanine (CDG) to 7-cyano-7-deazaguanine (preQ(0)).
  Evidence for the pathway: by sequence model
